Organism: Pseudomonas aeruginosa PAO1
Location: Cytoplasmic
Specific function: sulfurtransferase activity

Gene Ontology:
Function: sulfurtransferase activity

Protein: conserved hypothetical protein (PA1564)